Automatic matches of the figure's words to Homo sapiens gene names (unchecked): GRB2, GAB1, HEY1
Automatic matches of the figure's words to Mus musculus gene names (unchecked): Grb2, Sh3, Gab1, Hey1

Caption: Hey1 regulates the PI3K/Akt signaling pathway by regulating GRB2 expression in melanoma cells. Combined with the previous and the present study, we depict that Hey1 promotes the expression of GRB2. GRB2 recruits and activates phosphatidylinositol-3-kinase (PI3K) to produce second messenger PIP3 by binding with Gab1 (GRB2 associated binding protein). PIP3 then phosphorylates and activates AKT, which acts on P21, thus affecting the biological process of the tumor.
Paper: Hey1 promotes migration and invasion of melanoma cells via GRB2/PI3K/AKT signaling cascade. Yihuan Pu, et al. J Cancer. 2021;12(23):6979-6988. PMC8558658, F7
Pathway figure: Hey1 promotes migration and invasion of melanoma cells via GRB2/PI3K/AKT signaling cascade
